Pathway: pyridoxal 5'-phosphate salvage
Organism: Brucella abortus (strain S19)

Class: Cofactor metabolism

Sub-pathway: pyridoxal 5'-phosphate from pyridoxamine 5'-phosphate
Step 1 of 1: Pyridoxine/pyridoxamine 5'-phosphate oxidase, gene pdxH (BAbS19_I04090), UniProt B2S9Q7, EC 1.4.3.5
  pyridoxamine 5'-phosphate + O2 + H2O = pyridoxal 5'-phosphate + H2O2 + NH4(+) [RHEA:15817]
  pyridoxine 5'-phosphate + O2 = pyridoxal 5'-phosphate + H2O2 [RHEA:15149]
  Cofactors: FMN
  Function: Catalyzes the oxidation of either pyridoxine 5'-phosphate (PNP) or pyridoxamine 5'-phosphate (PMP) into pyridoxal 5'-phosphate (PLP).
  Evidence for the pathway: by sequence model

Sub-pathway: pyridoxal 5'-phosphate from pyridoxine 5'-phosphate
Step 1 of 1: Pyridoxine/pyridoxamine 5'-phosphate oxidase, gene pdxH (BAbS19_I04090), UniProt B2S9Q7, EC 1.4.3.5
  pyridoxamine 5'-phosphate + O2 + H2O = pyridoxal 5'-phosphate + H2O2 + NH4(+) [RHEA:15817]
  pyridoxine 5'-phosphate + O2 = pyridoxal 5'-phosphate + H2O2 [RHEA:15149]
  Cofactors: FMN
  Evidence for the pathway: by sequence model
